Mechanisms underlying tanshinone IIA-TRAIL synergy
A promising “TRAIL” of tanshinones for cancer therapy. Tsing-Fen Ho, et al. Biomedicine (Taipei). 2015 Dec;5(4):23. PMC4664605, F5

The mechanisms underlying tanshinone IIA-TRAIL synergy. Tanshinone IIA sensitizes TRAIL-resistant epithelial ovarian cancer (EOC) cells to TRAIL-induced apoptosis through at least two mechanisms. First, tanshinone IIA evokes ROS-dependent activation of JNK to increase CHOP expression, which in turn activate DR5 transcription to up-regulate cell-surface DR5 levels for the potentiation of TRAIL-induced apoptosis stimuli. Second, tanshinone IIA engages the p38 MAPK-mediated pathway to induce transcriptional down-regulation of survivin, consequently promoting caspase activities to execute apoptosis.

Automatic matches of the figure's words to Homo sapiens gene names (unchecked): AIMP2, TNFSF10, MAPK8, MAPK9, MAPK10, DDIT3, MAPK1, MAPK3, MAPK11, MAPK12, MAPK13, MAPK14, CRK, GRAP2, AHSA1, POLDIP2, PARP1, COL11A2, PARP2, PARP3, PARP4, PARP6, PARP8, PARP9, PARP10, PARP11, PARP12, PARP14, PARP15, PARP16, TNKS, TNKS2, TIPARP
